Targeting the Pentose Phosphate Pathway in Syndrome X-related Cardiovascular Complications
Targeting the Pentose Phosphate Pathway in Syndrome X-related Cardiovascular Complications. Sachin A. Gupte. Drug Dev Res. ;71(3):161-167. PMC2918918, F3

Overexpression and activation of glucose-6-phospahte dehydrogenase (G6PD) in adipocytes and liver of obese rats and mice enhances signaling in several pathways that presumably feedback to stimulate food intake (solid arrows) and induce hyperinsulinemia and hyperglycemia. The increased insulin and glucose levels putatively activate G6PD, thereby increasing food intake via the aforementioned feedback loop (broken arrows).
